Organism: Homo sapiens

Regulation collected from pathway and interaction resources:
MCTS1 (Malignant T-cell-amplified sequence 1) activates [this gene product] [HINT, HPRD, HuRI, IntAct, SIGNOR, SPIKE; PMID 28723557, 29889857, 30584092, 33961781, 16169070, 21516116, 32296183, 17878526]
Signalling regulators without a cited paper, each activates [this gene product]: PGAM5, RIPK3 [KEGG]
Binding partners, no direction known: MARCHF5 [HINT, SPIKE; PMID 16874301, 16936636]; UBC [HINT, HPRD, IntAct, SPIKE; PMID 16874301, 16936636]

Intercellular roles and location: intracellular

Target: DENR
Identifier: O43583
Protein name: Density-regulated protein